Organism: Stenotrophomonas maltophilia (strain K279a)

Sub-pathway: isopentenyl diphosphate from 1-deoxy-D-xylulose 5-phosphate
Step 2 of 6: 2-C-methyl-D-erythritol 4-phosphate cytidylyltransferase, gene ispD (Smlt1717), UniProt B2FK90, EC 2.7.7.60
  2-C-methyl-D-erythritol 4-phosphate + CTP + H(+) = 4-CDP-2-C-methyl-D-erythritol + diphosphate [RHEA:13429]
  Evidence for the pathway: by sequence model
Step 5 of 6: 4-hydroxy-3-methylbut-2-en-1-yl diphosphate synthase (flavodoxin), gene ispG (Smlt1786), UniProt B2FL74, EC 1.17.7.3
  (2E)-4-hydroxy-3-methylbut-2-enyl diphosphate + oxidized [flavodoxin] + H2O + 2 H(+) = 2-C-methyl-D-erythritol 2,4-cyclic diphosphate + reduced [flavodoxin] [RHEA:43604]
  Cofactors: [4Fe-4S] cluster
  Evidence for the pathway: by sequence model
Step 6 of 6: 4-hydroxy-3-methylbut-2-enyl diphosphate reductase, gene ispH (Smlt1342), UniProt B2FU83, EC 1.17.7.4
  isopentenyl diphosphate + 2 oxidized [2Fe-2S]-[ferredoxin] + H2O = (2E)-4-hydroxy-3-methylbut-2-enyl diphosphate + 2 reduced [2Fe-2S]-[ferredoxin] + 2 H(+) [RHEA:24488]
  dimethylallyl diphosphate + 2 oxidized [2Fe-2S]-[ferredoxin] + H2O = (2E)-4-hydroxy-3-methylbut-2-enyl diphosphate + 2 reduced [2Fe-2S]-[ferredoxin] + 2 H(+) [RHEA:24825]
  Cofactors: [4Fe-4S] cluster
  Evidence for the pathway: by sequence model

Pathway: isopentenyl diphosphate biosynthesis via DXP pathway (isoprenoid biosynthesis) in Stenotrophomonas maltophilia (strain K279a).
